16,17-epoxy-(4Z,7Z,10Z,13Z,19Z)-docosapentaenoate (cpd37449) in ModelSEED biochemistry

formula C22H31O3, charge -1; SMILES CC/C=C\CC1OC1C/C=C\C/C=C\C/C=C\C/C=C\CCC(=O)[O-]; InChIKey BCTXZWCPBLWCRV-ZYADFMMDSA-M

Synonyms: (+/-)16(17)-EpDPA; (+/-)16(17)-EpDPE; (4Z,7Z,10Z,13Z)-15-{3-[(2Z)-pent-2-en-1-yl]oxiran-2-yl}pentadeca-4,7,10,13-tetraenoate; (4Z,7Z,10Z,13Z,19Z)-15-{3-[(2Z)-pent-2-en-1-yl]oxiran-2-yl}pentadeca-4,7,10,13-tetraenoate; (4Z,7Z,10Z,13Z,19Z)-16,17-epoxydocosapentaenoate; 16(17)-EpDPA; 16(17)-EpDPE; 16(17)-epoxy-4Z,7Z,10Z,13Z,19Z-docosapentaenoate

MetaCyc CPD-24653; ChEBI 133932

Formed in:
- O2 + Docosahexaenoic acid + reduced [NADPH--hemoprotein reductase] <=> H2O + H+ + 16,17-epoxy-(4Z,7Z,10Z,13Z,19Z)-docosapentaenoate + oxidized [NADPH--hemoprotein reductase] (rxn53070)
- O2 + Docosahexaenoic acid + Reduced flavin <=> H2O + H+ + Flavin + 16,17-epoxy-(4Z,7Z,10Z,13Z,19Z)-docosapentaenoate (rxn60075)